# Ammonia Drug Metabolism Action Pathway (SMP0144574, PW146242)

Organism: Homo sapiens
Category: Drug Action

## Compounds and other labels in the diagram
Ammonia